Pathway figure: Neighborhood of over-represented pathways in the breast cancer signaling networks
Paper: Integration of gene expression data with prior knowledge for network analysis and validation. Michael Ante, et al. BMC Res Notes. 2011;4:520-520. PMC3298547, F2

Caption: Neighborhood of over-represented pathways in the breast cancer signaling networks. The three significantly over-represented cell-cycle-related pathways' strict overlaps and the corresponding 1-extended nodes in the breast cancer signaling networks are connected, and a selected neighborhood of them is depicted in this figure. The pathways are "metaphase to anaphase transition", "cyclosome regulatory network" and "Aurora B cell cycle regulation". Those nodes of the strict network which belong to at least one of these pathways are depicted in green, those strict nodes which do not belong to a pathway are depicted in yellow, and those which belong to the 1-extended but not to the strict one in red. Inhibitory arcs are depicted in red, blue-colored arcs comprise non-inhibitory semantics such as activation and binding. The red nodes strongly enhance the network's connectivity. All paths from cyclosome to p53 pass at least one red node. The interaction between the three nodes Aurora B, cyclosome and p53, and thus the metaphase/anaphase-cell cycle-functional module only appears in the 1-extended network since securin, MAD2B and BRCA1, crucially involved in spindle assembly and spindle checkpoint, are not part of the strict but included in the 1-extended network.
